Organism: Homo sapiens
Source: CollecTRI
Content: signed transcription factor to target gene interactions collected from curated and text-mined resources

Targets with no sign in the literature, counted as activated by default (1):
- CDKN2A (cyclin dependent kinase inhibitor 2A): HTRI; PMID 19340300

Transcription factor: ZSCAN18 (zinc finger and SCAN domain containing 18)
